Curated chemical-gene interactions, Comparative Toxicogenomics Database
Organism: Mus musculus

The compound results in decreased expression of protein:
- Ccl3, Cxcl10, Cxcl15, Cxcl9, Il13, Il17a, Il4, Il6, Tnf (PMID 21880982)

The compound results in decreased phosphorylation of protein:
- Stat3 (PMID 21880982)

Interactions in context:
- the compound inhibits the reaction [FAS protein affects the expression of C3 protein] (PMID 21880982)
- the compound inhibits the reaction [FAS protein affects the phosphorylation of STAT3 protein] (PMID 21880982)
- the compound inhibits the reaction [[Dextran Sulfate co-treated with Azoxymethane] results in increased expression of IL1B protein] (PMID 22334590)
- the compound inhibits the reaction [[Dextran Sulfate co-treated with Azoxymethane] results in increased expression of IL6 protein] (PMID 22334590)
- the compound inhibits the reaction [[Dextran Sulfate co-treated with Azoxymethane] results in increased expression of and results in increased phosphorylation of STAT3 protein] (PMID 22334590)

Effects on cell and tissue processes:
- the compound results in decreased actin filament capping, in Oocytes (PMID 28615348)
- the compound inhibits the reaction [[Dextran Sulfate co-treated with Azoxymethane] results in increased cell population proliferation], in Colon (PMID 22334590)
- the compound inhibits the reaction [FAS protein affects cell population proliferation], in T-Lymphocytes (PMID 21880982)
- the compound inhibits the reaction [FAS protein affects cell population proliferation], in B-Lymphocytes (PMID 21880982)
- the compound results in decreased establishment of meiotic spindle localization, in Oocytes (PMID 28615348)
- the compound results in decreased oocyte maturation, in Oocytes (PMID 28615348)

Compound: CEP 33779 (MeSH C567989)
